syn-Stemoden-19-oate (cpd21441) in ModelSEED biochemistry

formula C20H29O2, charge -1, mass 302.0; SMILES C=C1CC[C@@]23C[C@@H]1C[C@@H]2CC[C@@H]1[C@]3(C)CCC[C@]1(C)C(=O)[O-]; InChIKey REZQHIIQALKSCD-WKSOIMLMSA-M

Synonyms: 9beta-stemod-13(17)-en-19-oate; syn-stemod-13(17)-en-19-oate; syn-stemod-13(17)-en-19-oic acid; syn-stemoden-19-oic acid

KEGG C20208; MetaCyc CPD-16681

Formed in:
- 3 NADPH + 3 O2 + 2 H+ + Stemod-13(17)-ene => 4 H2O + 3 NADP + syn-Stemoden-19-oate (rxn16759, EC 1.14.13.144)
- 3 O2 + Stemod-13(17)-ene + 3 Reduced flavin <=> 4 H2O + 4 H+ + 3 Flavin + syn-Stemoden-19-oate (rxn41996, EC 1.14.14.111)
- O2 + Reduced flavin + 9beta-stemod-13(17)-en-19-al <=> H2O + 2 H+ + Flavin + syn-Stemoden-19-oate (rxn42908)